Sagittal Sinus Thrombophlebitis
Organism: Homo sapiens
Source: DisGeNet, disease

Members (3):
1. F5, PLAU, PROS1